Relations of Homo sapiens NWD1 in Comparative Toxicogenomics Database, through Pathway Commons

NWD1 is affected by Aflatoxin B2 alpha [PMID 30157460]; Arsenic [PMID 25304211]; Lactic Acid [PMID 30851411]; aflatoxin B1 [PMID 30157460]; benzo[a]pyrene [PMID 27901495]; benzo[e]pyrene [PMID 30157460]; methapyrilene [PMID 30157460]; valproic acid [PMID 29154799].